acetyl-CoA
Type: small molecule
Organism: Homo sapiens
Identifier: CHEBI:15351

Targets:
acetyl-CoA (small molecule) up-regulates the activity of Fatty_Acid_Biosynthesis (phenotype) (indirect). PMID 10893421
acetyl-CoA (small molecule) up-regulates the quantity of (3S)-3-hydroxy-3-methylglutaryl-CoA(5-) (small molecule) as its precursor. PMID 29597274
acetyl-CoA (small molecule) up-regulates the quantity of citrate(3-) (small molecule) as its precursor. PMID 3013232
acetyl-CoA (small molecule) up-regulates the quantity of coenzyme A(4-) (small molecule) as its precursor. PMID 15507492
acetyl-CoA (small molecule) up-regulates the quantity of hexadecanoic acid (small molecule) as its precursor. PMID 15507492
acetyl-CoA (small molecule) up-regulates the quantity of malonyl-CoA (small molecule) as its precursor. PMID 20952656